OptFlux repository model iMA871: Purine Biosynthesis (ATP, dATP, IMP, XMP, GTP, dGTP)
Organism: an organism that the file does not name
26 reactions and 18 genes.

1. Glycinamide ribotide synthetase and aminoimidazole ribotide synthetase/phosphoribosylamine-glycine ligase, EC 6.3.4.13
   Glycine_C2H5NO2 + ATP_C10H16N5O13P3 + 5-Phosphoribosylamine <-> Orthophosphate_H3O4P + ADP_C10H15N5O10P2 + 5'-Phosphoribosylglycinamide  (cytoplasm)
   Genes: g53390

2. Adenylate kinase, dAMP kinase, EC 2.7.4.11
   dAMP_C10H14N5O6P + ATP_C10H16N5O13P3 <-> dADP_C10H15N5O9P2 + ADP_C10H15N5O10P2  (cytoplasm)
   Genes: g46678

3. Ribonucleotide reductase, EC 1.17.4.1
   ADP_C10H15N5O10P2 + Reduced thioredoxin -> H2O_H2O + dADP_C10H15N5O9P2 + Oxidized thioredoxin  (cytoplasm)
   Genes: g57102 and g56635

4. Nucleoside-diphosphate kinase, EC 2.7.4.6
   dADP_C10H15N5O9P2 + ATP_C10H16N5O13P3 <-> dATP_C10H16N5O12P3 + ADP_C10H15N5O10P2  (cytoplasm)
   Genes: g212435

5. Adenylate kinase, EC 2.7.4.3
   AMP_C10H14N5O7P + ATP_C10H16N5O13P3 <-> 2 ADP_C10H15N5O10P2  (cytoplasm)
   Genes: g46678 or g56109

6. Nucleoside-diphosphate kinase, EC 2.7.4.6
   GDP_C10H15N5O11P2 + ATP_C10H16N5O13P3 <-> ADP_C10H15N5O10P2 + GTP_C10H16N5O14P3  (cytoplasm)
   Genes: g212435

7. Guanylate kinase, EC 2.7.4.8
   GMP_C10H14N5O8P + ATP_C10H16N5O13P3 <-> GDP_C10H15N5O11P2 + ADP_C10H15N5O10P2  (cytoplasm)
   Genes: g143052 or g130364

8. Adenylate kinase, EC 2.7.4.3
   AMP_C10H14N5O7P + GTP_C10H16N5O14P3 <-> GDP_C10H15N5O11P2 + ADP_C10H15N5O10P2  (cytoplasm)
   Genes: g46678 or g56109

9. Guanylate kinase, EC 2.7.4.8
   dGDP_C10H15N5O10P2 + ADP_C10H15N5O10P2 <-> dGMP_C10H14N5O7P + ATP_C10H16N5O13P3  (cytoplasm)
   Genes: g143052 or g130364

10. 5'-phosphoribosylformyl glycinamidine synthetase, EC 6.3.5.3
   H2O_H2O + 5'-Phosphoribosyl-N-formylglycinamide + ATP_C10H16N5O13P3 + L-Glutamine_C5H10N2O3 -> 2-(Formamido)-N1-(5'-phosphoribosyl)acetamidine + Orthophosphate_H3O4P + L-Glutamate_C5H9NO4 + ADP_C10H15N5O10P2  (cytoplasm)
   Genes: g37283

11. Nucleoside-diphosphate kinase, EC 2.7.4.6
   ATP_C10H16N5O13P3 + dGDP_C10H15N5O10P2 <-> dGTP_C10H16N5O13P3 + ADP_C10H15N5O10P2  (cytoplasm)
   Genes: g212435

12. Adenylate kinase, EC 2.7.4.6
   AMP_C10H14N5O7P + ITP_C10H15N4O14P3 <-> ADP_C10H15N5O10P2 + IDP_C10H14N4O11P2  (cytoplasm)
   Genes: g212435

13. Inosine diphosphatase, EC 3.6.1.6
   H2O_H2O + IDP_C10H14N4O11P2 -> Orthophosphate_H3O4P + IMP_C10H13N4O8P  (cytoplasm)

14. Adenylosuccinate synthetase, EC 6.3.4.4
   L-Aspartate_C4H7NO4 + IMP_C10H13N4O8P + GTP_C10H16N5O14P3 -> N6-(1,2-Dicarboxyethyl)-AMP_C14H18N5O11P + Orthophosphate_H3O4P + GDP_C10H15N5O11P2  (cytoplasm)
   Genes: g51711

15. 5'-phosphoribosyl-4-(N-succinocarboxamide)-5-aminoimidazole lyase, EC 4.3.2.2
   N6-(1,2-Dicarboxyethyl)-AMP_C14H18N5O11P -> AMP_C10H14N5O7P + Fumarate_C4H4O4  (cytoplasm)
   Genes: g206692

16. 5'-phosphoribosyl-4-(N-succinocarboxamide)-5-aminoimidazole lyase, EC 4.3.2.2
   1-(5'-Phosphoribosyl)-5-amino-4-(N-succinocarboxamide)-imidazole <-> AICAR + Fumarate_C4H4O4  (cytoplasm)
   Genes: g206692

17. 5-aminoimidazole-4-carboxamide ribonucleotide (AICAR) transformylase / IMP cyclohydrolase, EC 2.1.2.3
   AICAR + 10-Formyltetrahydrofolate_C20H23N7O7 <-> Tetrahydrofolate_C19H23N7O6 + 1-(5'-Phosphoribosyl)-5-formamido-4-imidazolecarboxamide  (cytoplasm)
   Genes: g57068

18. 5-aminoimidazole-4-carboxamide ribonucleotide (AICAR) transformylase / IMP cyclohydrolase, EC 3.5.4.10
   1-(5'-Phosphoribosyl)-5-formamido-4-imidazolecarboxamide <-> H2O_H2O + IMP_C10H13N4O8P  (cytoplasm)
   Genes: g57068

19. Phosphoribosylpyrophosphate amidotransferase/amidophosphoribosyltransferase, EC 2.4.2.14
   5-Phospho-alpha-D-ribose 1-diphosphate_C5H13O14P3 + H2O_H2O + L-Glutamine_C5H10N2O3 -> L-Glutamate_C5H9NO4 + 5-Phosphoribosylamine + Pyrophosphate_H4O7P2  (cytoplasm)
   Genes: g129349

20. GMP synthase, EC 6.3.5.2
   H2O_H2O + ATP_C10H16N5O13P3 + Xanthosine 5'-phosphate_C10H13N4O9P + L-Glutamine_C5H10N2O3 -> AMP_C10H14N5O7P + GMP_C10H14N5O8P + L-Glutamate_C5H9NO4 + Pyrophosphate_H4O7P2  (cytoplasm)
   Genes: g37616

21. Inosine-5'-monophosphate dehydrogenase, EC 1.1.1.205
   NAD(+)_C21H27N7O14P2 + IMP_C10H13N4O8P -> NADH_C21H29N7O14P2 + Xanthosine 5'-phosphate_C10H13N4O9P  (cytoplasm)
   Genes: g53197

22. Ribonucleotide reductase, EC 1.17.4.1
   GDP_C10H15N5O11P2 + Reduced thioredoxin -> H2O_H2O + dGDP_C10H15N5O10P2 + Oxidized thioredoxin  (cytoplasm)
   Genes: g57102 and g56635

23. Phosphoribosylformylglycinamide cyclo-ligase, EC 6.3.3.1
   2-(Formamido)-N1-(5'-phosphoribosyl)acetamidine + ATP_C10H16N5O13P3 -> Aminoimidazole ribotide + Orthophosphate_H3O4P + ADP_C10H15N5O10P2  (cytoplasm)
   Genes: g53390

24. Phosphoribosylaminoimidazole carboxylase (Ade2 homolog), EC 4.1.1.21
   Aminoimidazole ribotide + CO2_CO2 <-> 1-(5-Phospho-D-ribosyl)-5-amino-4-imidazolecarboxylate_C9H14N3O9P  (cytoplasm)
   Genes: g55358

25. Phosphoribosyl amino imidazolesuccinocarbozamide synthetase (Ade1 homolog), EC 6.3.2.6
   L-Aspartate_C4H7NO4 + 1-(5-Phospho-D-ribosyl)-5-amino-4-imidazolecarboxylate_C9H14N3O9P + ATP_C10H16N5O13P3 -> 1-(5'-Phosphoribosyl)-5-amino-4-(N-succinocarboxamide)-imidazole + Orthophosphate_H3O4P + ADP_C10H15N5O10P2  (cytoplasm)
   Genes: g48145

26. Phosphoribosylglycinamide formyltransferase, EC 2.1.2.2
   5'-Phosphoribosylglycinamide + 10-Formyltetrahydrofolate_C20H23N7O7 -> Tetrahydrofolate_C19H23N7O6 + 5'-Phosphoribosyl-N-formylglycinamide  (cytoplasm)
   Genes: g36764

Genes: g53390, g129349, g37283, g36764, g55358, g48145, g46678, g57102, g56635, g56109, g206692, g51711, g57068, g53197, g212435, g37616, g143052, g130364